Pathway figure: PI3 kinase signaling pathway in glioma
Paper: Targeting the RTK-PI3K-mTOR Axis in Malignant Glioma: Overcoming Resistance. Qi-Wen Fan, et al. Curr Top Microbiol Immunol. ;347:279-296. PMC3012004, F1
Possible Homo sapiens genes, matched automatically to the figure's text: IGF1R, EGFR, PTEN, PDK1, GSK3B, BAD, TSC2, TSC1, CCND1, MTOR, RICTOR

Caption: PI3 kinase signaling pathway in glioma. Class I PI3 kinases are activated by upstream signals from receptor tyrosine kinases (RTKs) including EGFR and other RTKs. PI3 kinase catalyzes production of the second messenger PIP3, which actives both Akt and PKC. Akt and PKC phosphorylate multiple downstream substrates. We found Akt was dispensable for mitogenic signaling between EGFR and mTOR in glioma cells, whereas PKC was critical (33). PIP3 is negatively regulated by the tumor suppressor PTEN, a phosphatase driving dephosphorylation of PIP3
